Complex: ABI1-WASL complex
Species: Homo sapiens
Database: CORUM
Functions: actin cytoskeleton organization
Disease: Neural Wiskott-Aldrich syndrome
Purification: affinity chromatography technology
Reference: PMID 16155590

Subunits (2):
- ABI1 (abl interactor 1): Abl interactor 1
- WASL (WASP like actin nucleation promoting factor): Actin nucleation-promoting factor WASL
